Pathway: L-methionine biosynthesis via salvage pathway
Organism: Parvibaculum lavamentivorans (strain DS-1 / DSM 13023 / NCIMB 13966)

Class: Amino-acid biosynthesis

Sub-pathway: L-methionine from S-methyl-5-thio-alpha-D-ribose 1-phosphate
Step 2 of 6: Methylthioribulose-1-phosphate dehydratase, gene mtnB (Plav_1852), UniProt A7HU86, EC 4.2.1.109
  5-(methylsulfanyl)-D-ribulose 1-phosphate = 5-methylsulfanyl-2,3-dioxopentyl phosphate + H2O [RHEA:15549]
  Cofactors: Zn(2+)
  Evidence for the pathway: by sequence model
Step 3 of 6: Enolase-phosphatase E1, gene mtnC (Plav_1854), UniProt A7HU88, EC 3.1.3.77
  5-methylsulfanyl-2,3-dioxopentyl phosphate + H2O = 1,2-dihydroxy-5-(methylsulfanyl)pent-1-en-3-one + phosphate [RHEA:21700]
  Cofactors: Mg(2+)
  Evidence for the pathway: by sequence model
Step 4 of 6: Enolase-phosphatase E1, gene mtnC (Plav_1854), UniProt A7HU88, EC 3.1.3.77
  5-methylsulfanyl-2,3-dioxopentyl phosphate + H2O = 1,2-dihydroxy-5-(methylsulfanyl)pent-1-en-3-one + phosphate [RHEA:21700]
  Cofactors: Mg(2+)
  Function: Bifunctional enzyme that catalyzes the enolization of 2,3-diketo-5-methylthiopentyl-1-phosphate (DK-MTP-1-P) into the intermediate 2-hydroxy-3-keto-5-methylthiopentenyl-1-phosphate (HK-MTPenyl-1-P), which is then dephosphorylated to form the acireductone 1,2-dihydroxy-3-keto-5-methylthiopentene (DHK-MTPene).
  Evidence for the pathway: by sequence model
Step 5 of 6: Acireductone dioxygenase, gene mtnD (Plav_1853), UniProt A7HU87, EC 1.13.11.54, 1.13.11.53
  1,2-dihydroxy-5-(methylsulfanyl)pent-1-en-3-one + O2 = 3-(methylsulfanyl)propanoate + CO + formate + 2 H(+) [RHEA:14161]
  1,2-dihydroxy-5-(methylsulfanyl)pent-1-en-3-one + O2 = 4-methylsulfanyl-2-oxobutanoate + formate + 2 H(+) [RHEA:24504]
  Cofactors: Fe(2+), Ni(2+)
  Function: Catalyzes 2 different reactions between oxygen and the acireductone 1,2-dihydroxy-3-keto-5-methylthiopentene (DHK-MTPene) depending upon the metal bound in the active site. Fe-containing acireductone dioxygenase (Fe-ARD) produces formate and 2-keto-4-methylthiobutyrate (KMTB), the alpha-ketoacid precursor of methionine in the methionine recycle pathway. Ni-containing acireductone dioxygenase (Ni-ARD) produces methylthiopropionate, carbon monoxide and formate, and does not lie on the methionine recycle pathway.
  Evidence for the pathway: by sequence model
